Transcription factor: Myb (Myb oncogene-like)
Organism: Drosophila melanogaster
Source: DroID transcription factor to gene interactions (part 2 of 2)

Targets from modENCODE-24-JAN-11, continued:
egg, egh, egl, Egm, Eh, Ehbp1, eIF1, eIF1A, eIF2A, eIF2alpha, eIF2Bbeta, eIF2Bdelta, eIF2Bepsilon, eIF2beta, eIF2Bgamma, eIF3a, eIF3b, eIF3c, eIF3d1, eIF3e, eIF3f1, eIF3g1, eIF3h, eIF3i, eIF3j,
eIF3k, eIF3l, eIF3m, eIF4A, eIF4E1, eIF4E6, eIF4EHP, eIF4G2, eIF4H1, eIF5, eIF5B, eIF6, Eip63E, Eip74EF, Eip75B, elav, elB, elg1, Elk, elm, EloA, EloB, Elp1, Elp2, Elp3,
Elp4, Elp5, Elys, ema, EMC1, EMC10, EMC2A, EMC2B, EMC3, EMC4, EMC6, EMC7, emei, EMRE, ena, enc, EndoA, EndoB, EndoG, EndoGI, endos, ENGase, Eno, Enoph, ens,
Ent1, Ent2, Eogt, Epg5, Eph, Ephrin, Epp, Eps-15, epsilonCOP, Ercc1, eRF1, eRF3, Ero1L, ERp44, ERp60, ERR, Es2, esc, escl, Etfb, Etl1, Ets97D, Evi5, ewg, exd,
Exd2, Exo70, Exo84, exu, ey, f, f-cup, fab1, fabp, Fadd, faf, Faf2, fal, Fam92, Fancl, Fancm, fand, FASN1, Fatp1, fax, FBgn0000054, FBgn0000409, FBgn0000556, FBgn0001974, FBgn0002607,
FBgn0003732, FBgn0003887, FBgn0005630, FBgn0010575, FBgn0010812, FBgn0011241, FBgn0011571, FBgn0013984, FBgn0014002, FBgn0015324, FBgn0015393, FBgn0016700, FBgn0019643, FBgn0019886, FBgn0019947, FBgn0019948, FBgn0021818, FBgn0022246, FBgn0022772, FBgn0024977, FBgn0025286, FBgn0025683, FBgn0026370, FBgn0026753, FBgn0027885,
FBgn0028336, FBgn0028665, FBgn0028974, FBgn0029128, FBgn0029173, FBgn0029899, FBgn0030170, FBgn0030294, FBgn0031308, FBgn0031781, FBgn0031821, FBgn0031842, FBgn0031912, FBgn0032340, FBgn0032361, FBgn0032679, FBgn0032906, FBgn0032915, FBgn0033059, FBgn0033075, FBgn0033342, FBgn0033356, FBgn0033465, FBgn0033466, FBgn0034496,
FBgn0034967, FBgn0035002, FBgn0035195, FBgn0035411, FBgn0035416, FBgn0035707, FBgn0036125, FBgn0036546, FBgn0036615, FBgn0036660, FBgn0036998, FBgn0036999, FBgn0037010, FBgn0037636, FBgn0037744, FBgn0038035, FBgn0038220, FBgn0038421, FBgn0039177, FBgn0040237, FBgn0040994, FBgn0041161, FBgn0041203, FBgn0050007, FBgn0050118,
FBgn0050497, FBgn0051713, FBgn0052226, FBgn0053139, FBgn0053199, FBgn0086899, FBgn0086901, FBgn0259195, FBgn0259196, FBgn0259234, FBgn0259247, FBgn0259700, FBgn0259704, FBgn0259705, FBgn0259917, FBgn0259979, FBgn0260388, FBgn0260441, FBgn0260460, FBgn0261014, FBgn0261241, FBgn0261353, FBgn0261381, FBgn0261593, FBgn0261606,
FBgn0261882, FBgn0262511, FBgn0262735, FBgn0262742, FBgn0263131, FBgn0265434, FBgn0265988, FBgn0266375, FBgn0266421, FBgn0267727, FBgn0267912, fbl, Fbl6, Fbw5, FBXO11, Fcp1, Fcp3C, Fdh, fdl, Fdx1, Fdx2, FeCH, Fem-1, feo, FER,
Fer1HCH, Fer2LCH, fest, Fib, Fibp, Fic, fidipidine, FIG4, Fign, Fili, Fim, Fip1, fipi, FipoQ, Fis1, Fit1, Fit2, Fkbp12, Fkbp39, Fkbp59, fl(2)d, Flacc, Flad1, FLASH, flfl,
fliI, fln, Flo1, Flo2, flw, Fmo-2, Fmr1, fmt, Fnta, Fntb, foi, for, form3, FoxK, FoxP, Fpgs1, Fpps, fra, fray, frc, FRG1, frj, Frl, frtz, fry,
fs(1)h, fs(1)K10, fs(1)N, fs(1)Yb, Fs(2)Ket, Fsn, FucT6, FucTA, FucTB, Fum2, Fur1, Fur2, fus, fwd, fwe, fz2, fz4, fzr, fzy, g, G9a, Gabat, GABPI, Gale, galectin,
Galk, galla-1, galla-2, Galphaf, Galphai, Galphao, Galphaq, Galt, GalT1, gammaCOP, gammaSnap2, gammaTub23C, gammaTub37C, GAPcenA, Gapdh1, Gapvd1, Gar1, Gart, garz, Gas41, GatA, GATAd, GatB, GatC, gb,
gbb, Gbeta13F, Gbeta5, Gbeta76C, Gbs-70E, GC1, GCC185, GCC88, GckIII, gcl, Gclc, Gclm, Gcn2, Gcna, GCS1, GCS2beta, Gdap2, Gdi, gdl, gdl-ORF39, gem, Gem2, geminin, gfzf, Gga,
Ggamma1, ghi, GILT1, Gint3, Gip, gish, Git, Gk1, Gk2, gkt, GLaz, GlcAT-I, GlcAT-S, Gle1, Glg1, Gli, GlnRS, glo, Glo1, glob1, glu, Glut4EF, Glyat, Glyp, GlyRS,
Glys, GM130, Gmap, Gmd, GMF, Gmppa, Gmppb, gNacalpha, GNBP3, Gnf1, Gnptab, gnu, gny, goe, Golgin104, Golgin245, Golgin84, Golgin97, Gorab, Got1, Gp150, Gp210, Gpat4, Gpdh1, gpp,
Gprk2, Gr5a, Gr63a, Gr97a, Graf, Grasp65, Grip, Grip163, Grip71, Grip75, Grip84, grk, GrlHz, gro, grp, Grp170, grsm, Grx1, Grx5, Gs1, Gs1l, GstD1, GstD9, GstE1, GstE12,
GstE13, GstE14, GstO1, GstO2, GstO3, GstS1, GstT1, GstT2, GstT3, Gtpx, gudu, Gug, gukh, gw, gwl, GXIVsPLA2, Gyc76C, gzl, H, Hacd1, Hacd2, Hacl, Had2, hang, Hao,
Hap40, Hasp, Hat1, hay, HBS1, hd, HDAC1, HDAC6, hdm, HEATR2, hebe, Hecw, heix, Hel25E, HemK1, Hen1, heph, her, HERC2, Herc4, Herp, Hex-A, Hexim, Hexo1, Hexo2,
hfp, hfw, Hgsnat, Hil, Hinfp, HINT1, HIP-R, Hip14, HipHop, HIPP1, Hira, His2Av, His3.3A, His4r, HisCl1, HisRS, hiw, HLH4C, hlk, Hmbs, Hmgcl, HmgD, Hmgs, HmgZ, Hml,
Hmr, Hmt-1, Hmt4-20, Hmu, Hnf4, hng1, hng2, HnRNP-K, Ho, hob, holn1, homer, hook, hop, Hou, how, HP1b, HP1c, HP1D3csd, HP4, HP5, Hpf1, Hph, hpo, hppy,
Hpr1, HPS1, HPS4, Hr39, Hr4, Hr78, Hr96, Hrb27C, Hrb87F, Hrb98DE, Hrd3, hrg, hrm, Hrs, Hs2st, Hs6st, Hsc20, Hsc70-3, Hsc70-4, Hsc70-5, Hsdl2, Hsepi, Hsf, Hsp110, Hsp22,
Hsp23, Hsp26, Hsp60A, Hsp67Bc, Hsp68, Hsp83, HSPC300, htk, HtrA2, hts, htt, Hus1-like, Hyccin, hyd, Hydr1, Hyls1, hyx, hzg, I-2, Ibf1, Ibf2, ICA69, Ice1, Ice2, icln,
ida, idc, Ide, Idgf6, Idh, Idh3a, Idh3b, Idh3g, Idi, Ids, if, ifc, IFT43, IFT52, IFT57, IKKbeta, IleRS-m, Ilk, Iml1, ImpE3, inaE, inc, Incenp, indra, Indy,
Ing3, Ino80, INPP5E, IntS12, IntS14, IntS4, IntS6, IntS8, Invadolysin, Ipk1, Ipk2, Ipo9, Ir60b, Ir60e, Ir68b, Ir76a, Irbp, Irbp18, Irc, Ire1, Irk3, Irp-1A, Irp-1B, Iru, IscU,
Isha, Ist1, Iswi, ItgaPS5, Itgbn, Itpr, ix, jagn, janB, jar, Jarid2, Jasper, jb, jdp, Jhbp4, Jhbp7, Jheh1, JhI-21, JhI-26, jigr1, JIL-1, jing, JMJD4, JMJD6, JMJD7,
Jon65Ai, Josd, jp, Jra, JTBR, jub, jumu, Jupiter, jvl, Jwa, Kap-alpha1, Kap-alpha3, Kap3, kappaB-Ras, Karl, Karybeta3, Kat60, kat80, kay, Kaz, kcc, Kcmf1, Kdm2, Kdm3, Kdm4A,
Kdm4B, Kdm5, kdn, Kdsr, Keap1, Kebab, kek4, ken, kermit, key, Khc, Khc-73, kibra, kin17, kipf, kis, klar, Klc, KLHL18, Klp10A, Klp31E, Klp3A, Klp64D, Klp67A, Klp68D,
Klp98A, Kmn1, ko, koi, Kots, Kpc1, Kpc2, Kr-h2, kra, kraken, krimp, Krn, KrT95D, krz, ksh, ksr, kst, Ku80, kud, kuk, Kul, kune, kuz, Kyat, kz,
l(1)10Bb, l(1)G0004, l(1)G0020, l(1)G0196, l(1)G0289, l(1)G0320, l(2)05714, l(2)09851, l(2)34Fc, l(2)34Fd, l(2)37Bb, l(2)37Cb, l(2)37Cd, l(2)dtl, l(2)gd1, l(2)k01209, l(2)k05819, l(2)k09022, l(2)k09913, l(2)k10201, l(2)k14505, l(2)SH0834, l(3)04053, l(3)05822, l(3)07882,
l(3)73Ah, l(3)76BDm, l(3)87Df, l(3)L1231, l(3)mbt, l(3)neo43, l(3)psg2, L2HGDH, La, Lac, Lam, Lamp1, Lamtor1, Lamtor2, Lamtor4, Lamtor5, LanB1, LanB2, lap, Lap1, lark, larp, Larp4B, Larp7, Las,
Lasp, lawc, lbe, lbk, lbm, LBR, Lcp9, Ldaf1, ldbr, lds, Leash, lectin-22C, lectin-24Db, lectin-28C, Lerp, LeuRS-m, levy, lgs, Lhr, lig, lili, lilli, Lime, lin, lin-52,
Lint-1, Lint-O, Liprin-alpha, Lipt2, Lis-1, Lk6, lmgA, lmgB, Lmpt, lncRNA:CR30055, lncRNA:CR32027, lncRNA:CR32368, lncRNA:CR32582, lncRNA:CR42862, Lnk, Lnpk, loaf, lobo, loco, loj, lok, lolal, Lon, lost, LPCAT,
Lpt, lqf, lqfR, Lrch, Lrpprc2, Lrr47, Lrrk, Lsd-1, LSm-4, Lsm10, Lsm11, LSm3, LSm7, LTV1, lva, lwr, LysRS, Lztr1, m-cup, M1BP, M6, mAcon1, Mad, Mad1, mad2,
Madm, mael, maf-S, MAGE, Magi, MagR, magu, mahe, mahj, mal, mam, MAN1, Manf, Map205, Map60, MAPk-Ak2, Mapmodulin, Marc, Marf, mars, mask, Mat1, Mat89Ba, mats, Mau2,
Max, mbc, MBD-like, MBD-R2, mbf1, mbo, Mbs, mbt, Mcad, Mccc1, Mccc2, Mcm10, Mcm2, Mcm5, Mcm7, Mco4, MCPH1, Mcr, MCTS1, MCU, Mdh1, Mdh2, mdlc, mdu, mdy,
me31B, Med, MED1, MED10, MED14, MED15, MED16, MED17, MED18, MED19, MED22, MED24, MED25, MED26, MED27, MED28, MED30, MED31, MED4, MED6, MED7, MED9, Mef2, mEFG1, mEFTs,
mEFTu1, mEFTu2, Megf8, mei-217, mei-218, mei-38, mei-P22, mei-P26, mei-S332, mei-W68, Meics, meigo, Mekk1, Meltrin, Membrin, Men, Men-b, MEP-1, Mer, Mesh1, MESK2, meso18E, MESR3, MESR4, MESR6,
Met, MetRS-m, Mettl2, Mettl3, Mettl4, Mettl5, mew, Mfap1, mfas, Mfe2, mfr, MFS12, MFS14, MFS15, MFS16, MFS18, Mgat1, Mgat2, Mgat3, Mgat4a, mge, mgr, Mgstl, Mgtor, mh,
Mhcl, mi, Mi-2, mia, mib1, mib2, Mic26-27, Mical, MICU1, MICU3, mIF2, Miga, mim, Mink, mino, mio, mip120, mip130, mip40, miple2, Mipp2, Miro, Mitofilin, mkg-p, MKP-4,
Mkrn1, Mks1, Mlc-c, mld, mle, Mlf, Mlh1, MME1, Mms19, mms4, mmy, Mnat9, mnb, MnM, Mnn1, Mnr, Mnt, Mo25, Mob2, Mob4, Mocs1, Mocs2B, mod, mod(mdg4), modSP,
Moe, moi, Mondo, moody, mor, mora, morgue, Mos, Mov10, MP1, Mpc1, Mpcp1, Mpp6, Mppe, Mps1, Mpv17, mre11, mRF1, MRG15, MrgBP, mri, mrj, Mrm2, mrn, mRNA-cap,
Mrp4, mRpL1, mRpL10, mRpL11, mRpL12, mRpL13, mRpL16, mRpL17, mRpL18, mRpL2, mRpL21, mRpL22, mRpL23, mRpL27, mRpL3, mRpL30, mRpL33, mRpL34, mRpL35, mRpL36, mRpL37, mRpL38, mRpL39, mRpL40, mRpL41,
mRpL42, mRpL45, mRpL47, mRpL48, mRpL49, mRpL50, mRpL51, mRpL52, mRpL53, mRpL54, mRpL55, mRpL9, mRpS10, mRpS11, mRpS14, mRpS16, mRpS17, mRpS18A, mRpS18B, mRpS18C, mRpS21, mRpS22, mRpS23, mRpS24, mRpS25,
mRpS26, mRpS29, mRpS30, mRpS31, mRpS33, mRpS35, mRpS7, mRRF2, mrt, Mrtf, ms(3)K81, msb1l, MSBP, msd1, msd5, Msh6, msi, msk, msl-1, msl-2, msl-3, msn, Msp300, msps, mst,
Mst36Fa, Mst85C, Mt2, MTA1-like, Mtap, mtd, mTerf3, mTerf5, MTF-1, mtgo, mth, Mthfs, mthl1, mthl14, mthl15, mthl7, mthl9, Mtmr6, mTor, Mtp, Mtpalpha, MTPAP, Mtr3, mtrm, mts,
mtsh, mTTF, mu2, mub, mud, Mul1, Mulk, Mur11Da, mura, mus201, mus301, mus304, mus81, muskelin, mute, Muted, Mvb12, Mvd, Mvk, Mvl, mxc, mxt, Myb, Mybbp1A, myd,
Myd88, myo, Myo31DF, Myo61F, Myo95E, MYPT-75D, mys, Mys45A, Myt1, N, Naa15-16, Naa20A, Naa30A, Naa35, Naa40, Naa80, Naam, Nab2, nac, Nacalpha, nAChRbeta3, Nadk1a, Nadk1b, Nadk2, Nagk,
nan, nanos, NANS, Nap1, NaPi-T, Naprt, narya, Nasp, NAT1, Naus, Naxd, Naxe, Nazo, Nbr, nbs, NC2beta, Nca, ncd, nclb, ncm, Nct, ND-13A, ND-13B, ND-15, ND-18,
ND-19, ND-20, ND-23, ND-24, ND-30, ND-42, ND-49, ND-51, ND-75, ND-ACP, ND-ASHI, ND-B14, ND-B14.5A, ND-B14.5B, ND-B14.7, ND-B15, ND-B16.6, ND-B17, ND-B18, ND-B22, ND-B8, ND-MNLL, ND-MWFE, ND-PDSW, ND-SGDH,
Ndae1, Ndc1, Ndc80, Ndf, Ndfip, NdufV3, Neb-cGP, nebu, Nedd4, Nedd8, Nek2, Nelf-A, NELF-B, Nelf-E, Nemp, nemy, nenya, neo, Nep1, Nep7, Nepl16, Nepl4, nero, nes, nesd,
neur, Nf-YA, Nf-YB, Nf1, NFAT, Nhe1, Nhe2, Nhe3, NHP2, niki, Nin, ninaB, ninaG, NiPp1, Nipped-A, Nipped-B, Nipsnap, NitFhit, nito, NK7.1, NKAIN, Nle, nmd, Nmda1, Nmdmc,
nmdyn-D6, nmdyn-D7, Nmnat, nmo, Nmt, Nnf1a, Nnf1b, Nnk, NO66, Noa36, Noc1, Noc2, nocte, nod, noi, nolo, nom, Non1, Non2, Non3, nonA, nonA-l, Nop10, Nop17l, Nop56,
Nop60B, nopo, norpA, not, Not1, Not10, Not3, NP15.6, Npc1a, Npc2b, Npc2e, Npl4, Nprl2, Nprl3, Nrd1, Nrg, Nrk, nrv1, nrv2, nrv3, Nrx-1, Nrx-IV, Ns1, Ns2, Ns3,
Ns4, NSD, Nse1, Nse4, Nsf2, nsl1, nSMase, nst, Nsun2, Nt5a, Nt5b, Nt5c, Ntf-2, Ntf-2r, Nthl1, Ntmt, NTPase, NtR, Nuak, Nubp1, Nubp2, Nubpl, NUCB1, nudC, nudE,
nuf, Nuf2, Nufip, numb, Nup107, Nup153, Nup154, Nup188, Nup205, Nup214, Nup35, Nup358, Nup37, Nup44A, Nup54, Nup58, Nup62, Nup75, Nup93-1, Nup98-96, Nurf-38, nxf2, Nxf3, nxf4, Nxt1,
O-fut2, oaf, Oat, Oatp30B, obe, Obp28a, Obp47b, Obp73a, Obp93a, ocm, ocn, Ocrl, Oda, Odj, Oga, Ogdh, Ogg1, ohgt, okr, olf413, Oli, ome, onecut, Opbp, opm,
Or43b, Or46a, Or67b, Or71a, Orai, orb, Orc2, Orc3, Orc4, Orc5, Orc6, Orcokinin, Orct, Orct2, orion, ORMDL, Orp8, osa, Osbp, Oscillin, Oseg1, Oseg6, osi, Ost48, OstDelta,
Ote, otu, ouib, ova, ovo, ox, OXA1L, Oxp, oys, p, p115, p23, p24-1, P32, p38a, p38b, p38c, p47, p53, P58IPK, P5CDh1, P5cr, P5cr-2, pAbp, Pabp2,
pad, Paf-AHalpha, pain, Paip1, Paip2, Pak, Pak3, pall, pan, PAN2, PAN3, Panx, papi, Papst2, par-1, par-6, Parg, Paris, park, parvin, pasha, pasi1, pasi2, Pask, Past1,
Pat1, path, Patj, Patr-1, Patronin, Patsas, pav, Pax, Pbgs, pbl, Pbp45, Pbp49, Pbp95, Pc, PCB, Pcd, Pcf11, pch2, PCID2, Pcif1, pck, Pcl, pcm, Pcmt, PCNA,
PCNA2, pcs, pcx, Pcyt1, PDCD-5, Pdha, Pdhb, Pdk, Pdk1, Pdp, Pdp1, Pdrg1, pds5, Pdss2, PDZ-GEF, pea, Pebp1, Pect, Pef, PEK, pelo, pen-2, peng, Pep, Pepck2,
Peritrophin-A, pes, Pex1, Pex10, Pex11ab, Pex14, Pex16, Pex19, Pex2, Pex3, Pex5, Pex6, Pex7, Pez, Pfas, Pfdn1, Pfdn2, Pfdn4, Pfdn5, Pfdn6, Pfk, Pfrx, Pgant4, Pgant5, Pgant6,
PGAP2, PGAP3, PGAP5, Pgd, Pgi, Pgk, Pgls, Pglym78, Pgm1, Pgm2a, PGRP-LD, PGRP-LE, PGS1, Phae1, Phae2, Phax, Phb1, Phb2, PheRS-m, Phf5a, Phf7, PhKgamma, Phlpp, pho, phol,
phr, phr6-4, Phs, phtf, Phyhd1, Pi3K21B, Pi3K68D, Pi3K92E, Pi4KIIalpha, Pi4KIIIalpha, pic, PICK1, pico, pie, Piezo, Pif1, PIG-A, PIG-B, PIG-C, PIG-F, PIG-G, PIG-H, PIG-K, PIG-N, PIG-O,
PIG-P, PIG-Q, PIG-T, PIG-U, PIG-Wa, PIG-Wb, PIG-X, pigeon, pigs, pim, Pink1, Pino, pins, pinta, pippin, pira, Pis, Pisd, pit, pita, Pits, piwi, pix, Pka-C1, Pka-C3,
Pka-R1, Pka-R2, pkaap, Pkc98E, Pkn, Plap, Plc21C, PLCXD, Plekhm1, PlexA, PlexB, Pli, Plod, Plp, plu, plx, Plzf, Pmi, Pmm2, PMP34, Pms2, Pngl, PNKP, Pnn, PNPase,
pns, pnut, PNUTS, Poc1, pod1, Pof, PolA1, PolD1, PolD3, POLDIP2, PolE2, PolG1, PolG2, PolH, PolI, polo, PolQ, Polr1A, Polr1B, Polr1C, Polr1D, Polr1E, Polr1H, Polr2A, Polr2C,
Polr2E, Polr2F, Polr2G, Polr2H, Polr2I, Polr2J, Polr2K, Polr2L, Polr3A, Polr3B, Polr3D, Polr3E, Polr3F, Polr3I, PolrMT, polybromo, PolZ1, PolZ2, pon, pont, Pop1, Pop2, Pop4, Pop5, porin,
POSH, Pp1-87B, Pp1alpha-96A, Pp2A-29B, Pp2B-14D, Pp2C1, Pp4-19C, Ppa, ppan, Ppat-Dpck, Ppcdc, Ppcs, PpD3, ppk29, ppk5, ppl, Ppox, PPP4R2r, pps, Ppt1, Ppt2, PpV, Prat, prd1, prel,
Prim1, Prim2, Prip, PRL-1, Proc-R, prod, promL, Prosalpha2, Prosalpha3, Prosalpha4, Prosalpha5, Prosalpha6, Prosalpha7, Prosap, Prosbeta1, Prosbeta2, Prosbeta2R2, Prosbeta3, Prosbeta4, Prosbeta5, Prosbeta6, Prosbeta7, Prp16, Prp3, Prp31,
Prp38, Prp39, Prp4k, Prp5, Prp8, Prps, Prtl99C, prtp, Prx3, Prx4, Prx5, Prx6a, ps, Psa, Psc, Psf1, Psf2, Psf3, Psi, PSMG1, psq, pst, Pstk, Pten, pths,
Ptip, PTP-ER, Ptp10D, Ptp4E, Ptp61F, Ptp69D, Ptpmeg, Ptpmeg2, PTPMT1, puc, puf, pug, pum, puml, Pur-alpha, Pura, Pus1, Pus10, Pus7, put, Pvf1, Pvr, px, Pxn, Pxt,
pyd, pygo, PyK, Pym, Pyroxd1, pyx, pzg, QIL1, qkr54B, Qsox1, qtc, r, r-l, r2d2, Rab10, Rab11, Rab14, Rab18, Rab19, Rab2, Rab21, Rab23, Rab26, Rab27, Rab3-GAP,
Rab30, Rab32, Rab35, Rab39, Rab3GAP1, Rab4, Rab40, Rab5, Rab6, Rab7, Rab8, Rab9, Rabex-5, RabGGTa, RabGGTb, RabX1, RabX5, RabX6, Rac1, Rack1, Rad1, Rad17, rad50, Rad51D, Rad60,
Rae1, Raf, RAF2, RagA-B, Rai1, Rala, RalGPS, Ran, Ranbp16, Ranbp21, RanBPM, ranshi, Rap1, RapGAP1, raptor, ras, Ras64B, Ras85D, RasGAP1, raskol, rasp, Rassf, RASSF8, Ravus, raw,
rb, Rb97D, Rbbp5, Rbcn-3B, Rbf, Rbf2, Rbfox1, Rbm13, Rbp1, Rbp1-like, Rbp9, Rbpn-5, Rca1, Rcc1, Rcd-1, Rcd1, Rcd2, Rcd4, Rcd5, rdgA, rdgBbeta, rdog, rdx, rec, RecQ4,
RecQ5, ReepA, ReepB, Reepl1, ref(2)P, REG, Reg-2, Reg-5, Regnase-1, regucalcin, Rel, Remo, rempA, Rep, Reps, rept, REPTOR, REPTOR-BP, retm, retn, Rev1, RfC3, RfC38, RfC4, RFeSP,
Rfk, Rfx, rg, Rga, Rgk1, rgn, rgr, Rh4, Rh5, Rh6, Rhau, Rheb, rhi, rho-4, rho-7, Rho1, RhoBTB, RhoGAP16F, RhoGAP18B, RhoGAP1A, RhoGAP54D, RhoGAP5A, RhoGAP68F, RhoGAP71E, RhoGAP92B,
RhoGAP93B, RhoGAPp190, RhoGEF2, RhoGEF3, RhoGEF4, RhoU, Rhp, Ric, RIC-3, ric8a, Rich, rictor, Rif1, Rift, rig, Rilpl, Rim2, rin, Rint1, RIOK2, Rip11, Ripalpha, Rlb1, Rlip, RluA-2,
Rm62, Rme-8, RN-tre, Rnb, Rnf11, RNF220, rngo, rnh1, rno, Rnp4F, RnpS1, RnrL, RnrS, ro, robl, robls54B, robo1, Roc1a, Roc2, rod, Roe1, rogdi, roh, Rok, Rop,
roq, row, Rox8, RPA1, Rpe, Rpi, rpk, RpL10, RpL10Ab, RpL11, RpL13, RpL13A, RpL14, RpL17, RpL18A, RpL21, RpL22, RpL23, RpL23A, RpL24, RpL24-like, RpL26, RpL27, RpL28, RpL29,
RpL3, RpL30, RpL32, RpL34a, RpL35, RpL35A, RpL36, RpL36A, RpL37-1, RpL37A, RpL38, RpL41, RpL6, RpL7, RpL7-like, RpL7A, RpL8, RpL9, RpLP0, RpLP0-like, RpLP1, RpLP2, Rpn1, Rpn10, Rpn11,
Rpn12, Rpn13, Rpn2, Rpn3, Rpn5, Rpn6, Rpn7, Rpn8, Rpp14a, Rpp14b, Rpp20, Rpp25, RpS10a, RpS11, RpS13, RpS14a, RpS14b, RpS15Aa, RpS15Ab, RpS16, RpS17, RpS18, RpS19a, RpS19b, RpS20,
RpS21, RpS23, RpS24, RpS25, RpS27, RpS28-like, RpS28a, RpS28b, RpS29, RpS3, RpS30, RpS4, RpS5a, RpS5b, RpS6, RpS7, RpS8, RpS9, Rpt1, Rpt2, Rpt3, Rpt3R, Rpt6, Rpt6R, Rrp1,
Rrp4, Rrp40, Rrp42, Rrp45, Rrp46, Rrp47, Rrp5, Rrp6, Rsbp15, Rsf1, Rsph1, Rtca, RtcB, Rtel1, RtGEF, Rtnl1, Rtnl2, rtv, Rubicon, rudhira, rumi, rush, rut, rux, RYBP,
S, S2P, S6kII, SA1, Saf-B, SAK, Sam-S, Samtor, Samuel, san, Sans, santa-maria, Sap-r, Sap130, Sap30, Sap47, Sar1, Sara, Sarm, Sas-4, Sas-6, Sas10, sau, sax, Saysd1,
sba, Sbat, Sbds, Sbf, sbm, Sbp2, sbr, Sc2, SC35, scaf6, SCaMC, Scamp, SCAP, SCAR, scat, SCCRO, SCCRO3, SCCRO4, Sce, sced, scf, Scgalpha, Scgbeta, schlank, Scm,
scny, SCOT, Scox, scpr-C, scra, scramb1, scramb2, scrib, Scsalpha1, ScsbetaA, ScsbetaG, scu, sd, Sdb, Sdc, SdhA, Sdhaf3, SdhB, SdhBL, SdhC, SdhD, sds22, sdt, sea, Sec10,
Sec13, Sec16, Sec20, Sec22, Sec23, Sec24AB, Sec3, Sec31, Sec6, Sec61alpha, Sec61gamma, Sec63, Sec71, Sec8, Secp43, SecS, Seipin, sel, SelG, SelR, Sem1, Sema1a, Sema1b, Sema2a, Send2,
senju, Septin1, Septin2, Septin4, Septin5, SERCA, Serinc, SerRS, SerRS-m, sesB, Sesn, Set, Set2, Set8, Setx, SF1, SF2, Sf3a1, Sf3a2, Sf3b1, Sf3b2, Sf3b3, Sf3b5, Sf3b6, sfl,
Sfmbt, Sfp24F, Sfxn1-3, Sfxn2, Sgf11, Sgf29, sgg, sgl, sgll, Sgt, Sgt1, Sh3beta, SH3PX1, shakB, shams, Shawn, Shc, shf, shg, shi, Shmt, shn, shot, shrb, shtd,
shu, shv, sicily, SIDL, sigmar, Sik3, Sil1, sima, simj, Sin1, Sin3A, sina, sinu, sip2, sip3, Sirt2, Sirt4, Sirt6, Sirt7, Sirup, siz, Sk2, skd, Ski6, SKIP,
Skp2, SkpA, SkpB, sktl, sky, sl, slam, Slbp, Slc25A46a, SLC5A11, Sld5, sle, slgA, Slh, sli, Slik, slim, Slimp, Slip1, SLIRP1, sll, slmb, sloth1, sloth2, slpr,
Slu7, slv, SMC1, SMC2, SMC3, SMC5, SMC6, SmD1, SmD2, SmD3, SmE, SmF, smg, Smg5, Smg6, smid, Smn, smo, Smox, Sms, SMSr, Smug, Smurf, Smyd4-1, Smyd4-4,
Smyd5, SmydA-3, sn, snama, Snap24, Snap29, snf, SNF4Agamma, sni, Snm1, sno, Snoo, Snrk, snRNP-U1-70K, snRNP-U1-C, SNRPG, Snx1, Snx16, Snx17, Snx21, Snx27, Snx3, Snx6, snz, Socs16D,
Socs36E, Socs44A, Sod1, Sod2, sofe, sol, Son, Sos, sotv, Sou, SoYb, sp3, SPARC, spartin, spas, Spase12, Spase22-23, Spase25, Spc105R, Spc25, spd-2, spdi, SpdS, Spec2, spen,
spg, Spg7, spi, spidey, spin, Spindly, spirit, Sply, Spn, spn-A, spn-B, spn-E, Spn27A, Spn28Db, Spn28Dc, Spn42Da, Spn42Db, Spn55B, Spn77Bb, Spn88Ea, Spn88Eb, SPoCk, spoon, Spp, SppL,
Spps, Spred, Sps1, Sps2, Spt, Spt-I, Spt20, spt4, Spt6, Spt7, Sptz, Spx, sqd, sqh, Sqor, squ, sqz, sra, Sras, Src42A, Src64B, SREBP, Srg3, srl, srp,
Srp14, Srp54, Srp68, Srp72, Srp9, SrpRalpha, SrpRbeta, Srrm1, srw, Srx, Ssadh, Ssb-c31a, Ssdp, Sse, ssh, Ssl1, ssp, ssp2, ssp3, ssp6, SsRbeta, Ssrp, sstn, Ssu72, ssx,
sta, stac, stai, Stam, Start1, stas, Stat92E, stau, stc, stck, ste24a, step, sti, stil, Stim, Sting, stj, stl, Stoml2, strat, Strica, Stt3A, Stt3B, STUB1, stumps,
sturkopf, stwl, stx, Su(dx), Su(fu), Su(H), su(Hw), Su(P), su(sable), Su(Tpl), Su(var)2-10, Su(var)205, Su(var)3-3, Su(var)3-7, su(w[a]), Su(z)12, Su(z)2, sub, subdued, Sugb, Sumo, sun, sunn, superdeath, Sur-8,
Surf4, Surf6, sut1, sut3, SuUR, Svil, Svip, sw, swa, SWIP, swm, sws, Sws1, sxc, Syb, syd, Sym, Syn1, Synd, Syngr, Synj, Syt14, Sytalpha, Syx13, Syx16,
Syx18, Syx1A, Syx5, Syx6, Syx7, Syx8, t, T48, Tab2, tacc, Tace, Taf11, Taf12, Taf13, TAF1B, TAF1C-like, Taf3, Taf4, Taf5, Taf7, Taf8, Taf9, Tailor, Tak1, Taldo,
tamo, Tango10, Tango11, Tango14, Tango2, Tango5, Tango9, tank, tant, Tao, tapas, tara, Targ1, Targ2, Targ3, Task7, tau, tay, Taz, Tbc1d15-17, TBC1D16, Tbc1d22, TBC1D23, TBC1D5, TBC1d7,
Tbc1d8-9, Tbca, Tbcb, Tbcc, Tbcd, Tbce, TBPH, tbrd-1, Tcs4, Tctp, Tdg, Tdrd3, tef, tefu, Teh1, tej, Tep2, Tes, tex, Tfb4, TfIIA-S, TfIIEalpha, TfIIEbeta, TfIIFalpha, TfIIFbeta,
TfIIS, Tg, Tgi, tgo, Tgs1, Tgt, THADA, tHMG1, tHMG2, tho2, thoc5, thoc6, thoc7, thr, ThrRS, Tif-IA, Tig, Tim10, Tim8, Tim9a, Tim9b, timeout, tinc, tio, Tip60,
tipE, Tis11, tko, tkv, Tm1, TM4SF, TM9SF2, Tmem131, Tmem18, Tmem214, TMEM216, Tmem43, Tmem63, Tmep, Tmf, Tmhs, tmod, tna, Tnks, Tnpo, Tob, toc, tok, Tom20, Tom40,
Tom7, Tom70, Tomosyn, Top1, Top3beta, Topors, tor, TORIP, tos, tou, tow, Tpc1, Tpi, TpnC73F, TppII, Tpr2, Tps1, Tpst, Tpt, tra, tra2, tral, Trap1, trbd, trbl,
trc, Trc8, Tre1, Treh, trem, Tret1-1, Trf4-1, Trf4-2, Trissin, trk, Trm1, Trm7-32, Trmt112, Trmt6, Trmt61, Trpgamma, TrpRS, TrpRS-m, trr, Trs20, Trs31, trsn, trus, trx, Trx2,
Trxr1, TrxT, Try29F, Ts, Tsc1, Tsen2, Tsen34, Tsen54, Tsf2, Tsf3, TSG101, tsh, Tsp26A, Tsp39D, Tsp3A, Tsp42Ea, Tsp42Ed, Tsp42Ee, Tsp42Ef, Tsp66E, Tsp68C, Tsp86D, Tsp96F, Tsp97E, Tspo,
tsr, Tsr1, tsu, Ttc1, Ttc19, Ttc7, tth, Tti1, TTLL12, TTLL15, TTLL4A, TTLL5, ttm50, ttv, tty, tub, tud, Tudor-SN, tum, tun, TwdlG, twe, tweek, twf, twin,
twr, tws, twy, Txl, tyf, TyrRS-m, tzn, U2A, U2af50, U4-U6-60K, Uba1, Uba2, Uba3, Uba4, Uba5, Ubc10, Ubc2, Ubc4, Ubc6, Ubc7, UbcE2H, UbcE2M, Ube3a, Ube4A, Ube4B,
Ubi-p5E, Ubi-p63E, ubl, UBL3, Ubqn, Ubr1, Ubr3, Uch, Uch-L5, Uck, udd, udt, Uev1A, Ufc1, Ufd1, Ufd4, Ufl1, Ufsp1, Ufsp2, Ugalt, UGP, Ugt307A1, Ugt316A1, Ugt35D1, Ugt36A1,
UK114, Ulp1, unc, Unc-115a, unc-119, unc-13, Unc-76, Unc50, uncNacbeta, und, unk, uno, Upf1, Upf2, upSET, UQCR-14, UQCR-6.4, UQCR-C1, UQCR-C2, UQCR-Q, Urm1, Urod, Uros1, Use1, Usf,
ush, usp, Usp1, Usp10, Usp12-46, Usp14, Usp15-31, Usp16-45, Usp2, Usp20-33, Usp30, Usp47, Usp5, Utx, Uxs, Uxt, uzip, Vajk4, ValRS, ValRS-m, Vamp7, Vang, vap, Vap33, vari,
Vav, velo, Veneno, vers, Vha100-1, Vha100-2, Vha14-1, Vha16-1, Vha16-5, Vha36-1, Vha55, Vha68-1, Vha68-2, VhaAC39-2, VhaAC45, VhaM9.7-a, VhaM9.7-c, VhaPPA1-1, VhaSFD, Vhl, vig2, vih, vimar, Vinc, vir,
vir-1, vis, vito, vlc, Vlet, vls, Vml, vnc, Vps13, Vps13D, Vps15, Vps16B, Vps2, Vps20, Vps25, Vps28, Vps29, Vps33B, Vps37B, Vps39, Vps45, Vps50, Vps52, Vps53, Vps60,
Vps8, vret, Vrp1, vsg, Vsp37A, Vti1a, wac, wap, wapl, wash, WASp, Wbp2, wcy, wdb, wde, Wdfy2, wdn, wdp, Wdr33, Wdr37, Wdr59, Wdr62, WDR79, Wdr82, wds,
wech, Wee1, wek, wge, wgn, Whamy, wisp, wkd, wls, wmd, Wnk, woc, wol, wrd, Wsck, wuho, wun, wus, Wwox, X11L, x16, Xbp1, Xe7, XNP, Xpac,
Xport-A, XRCC1, Xrp1, Xxylt, yellow-f2, yem, Yip1d1, yki, Ykt6, yl, YL-1, YME1L, Yod1, Ype, Ypel, yps, yrt, Ythdc1, Ythdf, ytr, z, Z600, Zaf1, ZAP3, ZC3H3,
Zcchc7, zetaCOP, zf30C, zfh1, Zfrp8, Zif, Zip48C, Zip71B, Zip88E, Zip89B, Zip99C, ZIPIC, Ziz, Zmynd8, Zn72D, ZnT35C, ZnT41F, ZnT49B, ZnT63C, ZnT77C, ZnT86D, zpg, Zpr1, zuc, Zw10,
Zwilch
